SEMA5B (Homo sapiens): relations recorded in Comparative Toxicogenomics Database
Gene-to-gene relations here were derived automatically, often by joining two papers through a shared chemical. They need not mean that one gene acts on the other.

SEMA5B has its expression controlled by NOG [PMID 27188386]; PON1 [PMID 21673326]; TGFB1 [PMID 30165855].
SEMA5B is affected by 17beta-estradiol [PMID 30165855]; Aflatoxin B2 alpha [PMID 30157460]; Arsenic [PMID 31135185, 32525701]; CGP 52608 [PMID 28238834]; O-methyleugenol [PMID 32234424]; Resveratrol [PMID 23557933]; S-(1,2-dichlorovinyl)-L-cysteine [PMID 35811015]; acrylamide [PMID 29261810, 32763439]; aflatoxin B1 [PMID 22100608, 27153756]; all-trans-retinoic acid [PMID 21934132, 23724009]; aristolochic acid A [PMID 33212167]; atrazine [PMID 18585445]; benzo[a]pyrene [PMID 27901495, 30157460]; benzo[e]pyrene [PMID 30157460]; carbamazepine [PMID 25979313]; cytarabine [PMID 21198554]; dorsomorphin [PMID 27188386]; entinostat [PMID 27188386]; methapyrilene [PMID 30157460]; permethrin [PMID 37047231]; phenylmercury acetate [PMID 26272509, 27188386]; rotenone [PMID 29955902]; silicon dioxide [PMID 25895662]; sunitinib [PMID 31533062]; valproic acid [PMID 25979313, 28001369, 29154799, 29261810].
SEMA5B is affected by zoledronic acid [PMID 24714768].
SEMA5B is in a complex with RORA.